EC 1.2.1.19: aminobutyraldehyde dehydrogenase (BRENDA) (part 3 of 4)

Specific activity:
- 0.001 µmol/min/mg; Avena sativa [Livingstone 2002]
- 0.001 µmol/min/mg (NH3 used as N-source); Klebsiella aerogenes [Friedrich 1979]
- 0.005 µmol/min/mg (wild type strain, succinate used as C-source and NH3 used as N-source); Escherichia coli [Prieto-Santos 1986]
- 0.009 µmol/min/mg (cells grown on succinate and NH3); Pseudomonas putida [Vanderbilt 1975]
- 0.01 µmol/min/mg (histidine used as N-source); Klebsiella aerogenes [Friedrich 1979]
- 0.015 µmol/min/mg (L-glutamate used as growth substrate); Pseudomonas aeruginosa [Jann 1988]
- 0.017 µmol/min/mg (4-aminobutyrate used as N-source); Klebsiella aerogenes [Friedrich 1979]
- 0.024 µmol/min/mg (putrescine used as N-source); Klebsiella aerogenes [Friedrich 1979]
- 0.029 µmol/min/mg (L-arginine used as growth substrate); Pseudomonas aeruginosa [Jann 1988]
- 0.038 µmol/min/mg (D-arginine used as growth substrate); Pseudomonas aeruginosa [Jann 1988]
- 0.045 µmol/min/mg (4-guanidinobutyrate used as growth substrate); Pseudomonas aeruginosa [Jann 1988]
- 0.047 µmol/min/mg (4-aminobutyrate positive mutant, 4-aminobutyrate used as C-source and NH3 used as N-source); Escherichia coli [Prieto-Santos 1986]
- 0.056 µmol/min/mg (4-aminobutyrate positive mutant, succinate used as C-source and NH3 used as N-source); Escherichia coli [Prieto-Santos 1986]
- 0.062 µmol/min/mg (cells grown on L-glutamate); Pseudomonas putida [Vanderbilt 1975]
- 0.064 µmol/min/mg (cells grown on 4-aminobutyric acid); Pseudomonas putida [Vanderbilt 1975]
- 0.073 µmol/min/mg (4-aminobutyrate positive mutant, 4-aminobutyrate used as C-source and as N-source); Escherichia coli [Prieto-Santos 1986]
- 0.086 µmol/min/mg (2-ketoarginine used as growth substrate); Pseudomonas aeruginosa [Jann 1988]
- 0.092 µmol/min/mg (putrescine used as growth substrate); Pseudomonas aeruginosa [Jann 1988]
- 0.122 µmol/min/mg (agmatine used as growth substrate); Pseudomonas aeruginosa [Jann 1988]
- 0.148 µmol/min/mg (cells grown on 4-guanidinobutyraldehyde); Pseudomonas putida [Vanderbilt 1975]
- 0.156 µmol/min/mg (cells grown on 4-guanidinobutyric acid); Pseudomonas putida [Vanderbilt 1975]
- 0.2 µmol/min/mg; Rattus norvegicus [Tago 1982]
- 0.211 µmol/min/mg (putrescine positive mutant, putrescine used as C-source and as N-source); Escherichia coli [Prieto-Santos 1986]
- 0.22 µmol/min/mg; Pseudomonas sp. [Callewaert 1974]
- 0.24 µmol/min/mg (putrescine positive mutant, putrescine used as C-source and NH3 used as N-source); Escherichia coli [Prieto-Santos 1986]
- 0.33 µmol/min/mg (cells grown on L-arginine); Pseudomonas putida [Vanderbilt 1975]
- 11.6 µmol/min/mg (purified enzyme); Pseudomonas fluorescens [Jakoby 1962]

Function:
- AMADH2 lacks Ile445, that is contained in all enzymes with BADH activity (EC 1.2.1.8); Lycium ruthenicum [Liu 2018]
- for Ile445 containing AMADHs, the existence of Asn290 rather than Thr290 leads to detectable BADH activity; Lycium ruthenicum [Liu 2018]
- plant AMADHs are dimeric and possess a 14-A long substrate channel in each monomer. There are three strictly conserved residues essential for the catalysis, Asn162, Cys294, and Glu260, which lie in PWNYP, GQI(V)CSATSR, and ELGGKSP consensus motifs. The three catalytic residues (Asn, Cys, and Glu) lie at the substrate channel bottom and together form the active site. The catalytic mechanism follows the sequential binding model valid for the ALDH superfamily. Aminoaldehyde substrates undergo a nucleophilic attack by the catalytic cysteine, leading to a thioester formation (i.e. a covalent intermediate) and the subsequent hydride transfer to NAD+. The conserved glutamate residue functions as a general base activating a water molecule. Such a molecule performs a nucleophilic attack at the thioester acyl-sulfur bond, resulting in the release of the amino acid; Solanum lycopersicum, Zea mays [Kopecny 2013]
- evolution (the enzyme is a member of the aldehyde dehydrogenase 10 family); Pisum sativum, Malus domestica, Solanum lycopersicum, Zea mays, Arabidopsis thaliana [Froemmel 2015, Zarei 2015, Kopecny 2013, Zarei 2016]
- evolution the enzyme is a member of the aldehyde dehydrogenase 10 family; Glycine max [Yin 2013]
- malfunction (a mutant strain with disrupted gene gabdh shows an increase in gamma-aminobutyric acid (GABA), glutamate, succinate, and spermidine levels demonstrating a link between spermidine degradation and GABA synthesis in cyanobacteria. A DELTAgad:DELTAkgd strain shows upregulated expression of gene gadbh. Transcription levels of genes related to GABA metabolism in WT and mutants, overview); Synechocystis sp. PCC 6803 [BRENDA reference 763594]
- malfunction (root growth of single loss-of-function mutants is more sensitive to salinity than wild-type plants, and this is accompanied by reduced GABA accumulation); Arabidopsis thaliana [Zarei 2016]
- metabolism (AMADH participates in carnitine biosynthesis in plants); Pisum sativum [Tylichova 2010]
- metabolism (as alternative to GABA production by glutamate decarboxylation, another route for the production of GABA via putrescine is established in Corynebacterium glutamicum); Escherichia coli [Jorge 2016]
- metabolism (enzyme LrAMADH2 is not involved in glycine betaine biosynthesis); Lycium ruthenicum [Liu 2018]
- metabolism (in higher plants, glycine betaine (GB) is synthesized by two-step oxidation of choline. The first step is catalyzed by ferredoxin-dependent choline monooxygenase (CMO, EC 1.14.15.7) to produce betaine aldehyde (BAL). BAL is converted to GB by aminoaldehyde dehydrogenase (AMADH, EC 1.2.1.19) containing the activities of betaine aldehyde dehydrogenase (BADH)); Lycium ruthenicum [Liu 2018]
- physiological function (isozyme LrAMADH1 shows low betaine aldehyde dehydrogenase activity, but is proved as bona fide BADH, which involves in glycine betaine (GB) synthesis in planta and responds to salt stress in Lycium ruthenicum plants); Lycium ruthenicum [Liu 2018]
- physiological function (role of gamma-aminobutanal dehydrogenase in maintaining an intact tricarboxylic acid cycle in Synechocystis. The mutational analysis suggests a possible existence of the Spd to gamma-AB to GABA pathway in Synechocystis); Synechocystis sp. PCC 6803 [BRENDA reference 763594]
- physiological function (the enzyme produces gamma-butyric acid, GABA, and beta-alanine from 4-aminobutanal and 3-aminopropanal , respectively); Malus domestica [Zarei 2015]
- physiological function (the enzyme produces gamma-butyric acid, GABA, and beta-alanine from 4-aminobutanal and 3-aminopropanal, respectively); Malus domestica [Zarei 2015]
- physiological function (the enzyme shows maximal activity and catalytic efficiency with NAD+ and 3-aminopropanal, followed by 4-aminobutanal. Negligible activity is obtained with betaine aldehyde. NAD+ reduction is accompanied by the production of gamma-aminobutyrate, GABA, and beta-alanine, respectively, with 4-aminobutanal and 3-aminopropanal as substrates); Arabidopsis thaliana [Zarei 2016]

Expression:
- down-regulated (changes in O2 availability and cellular redox balance due to stress may directly influence the activity of 4-aminobutyraldehyde dehydrogenase, thereby restricting 4-aminobutyrate formation); Arabidopsis thaliana [Shelp 2012]
- up-regulated (AtALDH109 gene is expressed constitutively in Arabidopsis thaliana, although it has been reported to be weakly induced by salinity and dehydration); Arabidopsis thaliana [Zarei 2016]
- up-regulated (AtALDH10A8 gene is expressed constitutively in Arabidopsis thaliana, although it has been reported to be weakly induced by salinity and dehydration); Arabidopsis thaliana [Zarei 2016]
- up-regulated (in NaCl treated seedlings, accompanied by elevated GB accumulation, expression of LrAMADH1 is upregulated, indicating response of LrAMADH1 to salt stress in Lycium ruthenicum); Lycium ruthenicum [Liu 2018]
- up-regulated (polyamine levels (PAs) in shredded carrots are significantly lower than in the whole roots, due to the elevated activities of diamine oxidase (DAO) and polyamine oxidase (PAO), and of aminoaldehyde dehydrogenase (AMADH) and DcPAO expression level, indicating that the polyamines degradation pathway is activated and more PAs are converted to gamma-aminobutyrate (GABA). Fresh-cut procedure with carrots can induce the accumulation of GABA through activating GABA shunt and polyamines degradation pathway. GABA content in shreds increases drastically at 3 h, reaches its maximum value and then slightly decreases until the end of storage); Daucus carota [Hou 2022]

Localisation:
- chloroplast (AtALDH10A8 is cytosolic, although the N-terminal 140 amino acid sequence of AtALDH10A8 localizes to the plastid and to the leucoplast); Arabidopsis thaliana [Zarei 2016]
- cytoplasm; Rattus norvegicus, Pseudomonas putida, Homo sapiens, Bos taurus [Tago 1982, Vanderbilt 1975, Kurys 1993, Lee 1995, Testore 1995, Testore 1999]
- cytosol; Malus domestica [Zarei 2015]
- cytosol (AtALDH10A8 is cytosolic, although the N-terminal 140 amino acid sequence of AtALDH10A8 localizes to the plastid and to the leucoplast); Arabidopsis thaliana [Zarei 2016]
- cytosol (probably, SlAMADH1 ends with a tripeptide SKN, which is not a peroxisomal targeting signal); Solanum lycopersicum [Kopecny 2013]
- endoplasmic reticulum; Bos taurus [Lee 1995]
- mitochondrion; Bos taurus [Lee 1995]
- peroxisome; Malus domestica, Arabidopsis thaliana, Lycium ruthenicum [Zarei 2015, Zarei 2016, Liu 2018]
- peroxisome (the isozyme carries the SKL C-terminal peroxisomal targeting signal (PTS-1)); Zea mays, Solanum lycopersicum [Kopecny 2013]

Source tissue:
- isozyme tissue distribution, overview; Solanum lycopersicum, Zea mays [Kopecny 2013]
- tissue specific enzyme expression analysis by quantitative real-time PCR; Lycium ruthenicum [Liu 2018]
- axis; Glycine max [Kang 1994]
- brain; Rattus norvegicus [Tago 1982]
- brain (in many regions such as the precentral gyrus, postcentral gyrus, occipital cortex, olfactory area, hippocampus, thalamus, caudate nucleus, lentiform nucleus, and cerebellum); Bos taurus [Lee 1995]
- cell culture; Escherichia coli [Samsonova 2005]
- corn silk; Zea mays [Kopecny 2013]
- cotyledon; Solanum lycopersicum [Kopecny 2013]
- flower; Solanum lycopersicum [Kopecny 2013]
- fruit; Malus domestica, Solanum lycopersicum, Lycium ruthenicum [Zarei 2015, Kopecny 2013, Liu 2018]
- intestinal mucosa; Rattus norvegicus [Testore 1999]
- kernel; Zea mays [Kopecny 2013]
- leaf; Zea mays, Arabidopsis thaliana [Kopecny 2013, Zarei 2016]
- liver; Homo sapiens, Rattus norvegicus [Kurys 1993, Testore 1995]
- petal; Solanum lycopersicum [Kopecny 2013]
- root; Solanum lycopersicum, Zea mays, Daucus carota [Kopecny 2013, Hou 2022]
- root (in etiolated seedlings, AMADH activity in extracts from root tips is higher than those determined for stem segments); Pisum sativum [Petrivalsky 2007]
- seed germinated; Glycine max [Yin 2013]
- seedling; Pisum sativum, Lycium ruthenicum [Petrivalsky 2007, Liu 2018]
- sepal; Solanum lycopersicum [Kopecny 2013]
- shoot; Avena sativa [Livingstone 2002]
- shoot (in etiolated seedlings, AMADH activity in extracts from shoot apices is higher than those determined for stem segments); Pisum sativum [Petrivalsky 2007]
- shoot apex; Solanum lycopersicum [Kopecny 2013]
- stamen; Zea mays [Kopecny 2013]
- stem; Pisum sativum, Solanum lycopersicum [Petrivalsky 2007, Kopecny 2013]
- tassel; Zea mays [Kopecny 2013]

Variants:
- a putrescine-producing recombinant Corynebacterium glutamicum strain is converted into a 4-aminobutyric acid, GABA, producing strain by heterologous expression of putrescine transaminase (PatA) and gamma-aminobutyraldehyde dehydrogenase (PatD) genes from Escherichia coli. The resultant strain produces 5.3 g/l of GABA. GABA production is improved further by adjusting the concentration of nitrogen in the culture medium, by avoiding the formation of the by-product N-acetylputrescine and by deletion of the genes for GABA catabolism and GABA re-uptake; Escherichia coli [Jorge 2016]
- construction of a series of Synechocystis sp. PCC6803 mutants lacking enzymes of TCAC shunt, GABA synthesis and polyamine degradation pathway, i.e. DELTAkgd, DELTAgad:DELTAkgd and DELTAgabdh encoding glutamate and 2-oxoglutarate decarboxylases, respectively. Subcloning in Escherichia coli strain DH5alpha. The level of chl a content is significantly decreased in both DELTAgabdh and DELTAgad:DELTAkgd strains as compared to that in the wild-type. Similarly, lower O2 evolution rate is observed in both mutants signifying a decline in photosynthetic efficiency, phenotype, overview. The mutant strain with disrupted gene gabdh shows an increase in gamma-aminobutyric acid (GABA), glutamate, succinate, and spermidine levels, while the DELTAgad:DELTAkgd strain shows upregulated expression of gene gadbh; Synechocystis sp. PCC 6803 [BRENDA reference 763594]
- generation of a ataldh10A8 T-DNA-insertion mutant that has lower levels of GABA than wild-type plants in response to salinity treatment and are more prone to salinity stress; Arabidopsis thaliana [Zarei 2016]
- generation of a ataldh10A9 T-DNA-insertion mutant that has lower levels of GABA than wild-type plants in response to salinity treatment and are more prone to salinity stress; Arabidopsis thaliana [Zarei 2016]

Subunits:
- x * 54600, about, sequence calculation; Malus domestica [Zarei 2015]
- x * 55000, about, sequence calculation; Malus domestica [Zarei 2015]
- x * 64000; Glycine max [Kang 1994]
- dimer (2 * 51000, SDS-PAGE); Rattus norvegicus [Testore 1995]
- dimer (2 * 52000, SDS-PAGE); Rattus norvegicus [Testore 1999]
- dimer (2 * 95000, SDS-PAGE); Escherichia coli [Prieto 1987]
- dimer (plant AMADHs are dimeric and possess a 14-A long substrate channel in each monomer. There are three strictly conserved residues essential for the catalysis, Asn162, Cys294, and Glu260, which lie in PWNYP, GQI(V)CSATSR, and ELGGKSP consensus motifs. The three catalytic residues (Asn, Cys, and Glu) lie at the substrate channel bottom and together form the active site); Solanum lycopersicum, Zea mays [Kopecny 2013]
- dimer (x-ray crystallography); Pisum sativum [Tylichova 2010]
- monomer (1 * 55000, SDS-PAGE); Avena sativa [Livingstone 2002]
- tetramer (4 * 51000); Arthrobacter sp., Escherichia coli [Tanaka Dagger 2002, Samsonova 2005]
- tetramer (4 * 57000, SDS-PAGE); Pseudomonas putida [Yorifuji 1986]
- trimer (3 * 75000, SDS-PAGE); Pseudomonas sp. [Callewaert 1974]
- x * 53720, native enzyme, SDS-PAGE, x * 54790, sequence calculation; Glycine max [Yin 2013]

Molecular weight:
- 112000 Da (gel filtration); Rattus norvegicus [Testore 1999]
- 115000 Da (gel filtration); Rattus norvegicus [Testore 1995]
- 117000 Da (gel filtration); Pisum sativum [Tylichova 2010]
- 120000 Da (gel filtration); Pisum sativum [Tylichova 2010]
- 195000 Da (gel filtration); Escherichia coli [Prieto 1987]
- 202000 Da (native protein, gel-filtration); Escherichia coli [Samsonova 2005]
- 210000 Da; Arthrobacter sp. [Tanaka Dagger 2002]
- 228000 Da (gel filtration, PAGE); Pseudomonas sp. [Callewaert 1974]
- 240000 Da (gel filtration); Pseudomonas putida [Yorifuji 1986]
- 51000 Da (2 * 51000, SDS-PAGE); Rattus norvegicus [Testore 1995]
- 51000 Da (4 * 51000); Arthrobacter sp. [Tanaka Dagger 2002]
- 51000 Da (single subunit, SDS-PAGE); Escherichia coli [Samsonova 2005]
- 52000 Da (2 * 52000, SDS-PAGE); Rattus norvegicus [Testore 1999]
- 55000 Da (gel filtration); Avena sativa [Livingstone 2002]
- 57000 Da (4 * 57000, SDS-PAGE); Pseudomonas putida [Yorifuji 1986]
- 64000 Da (x * 64000); Glycine max [Kang 1994]
- 75000 Da (3 * 75000, SDS-PAGE); Pseudomonas sp. [Callewaert 1974]
- 83000 Da (gel filtration); Pseudomonas putida [Yorifuji 1986]
- 95000 Da (2 * 95000, SDS-PAGE); Escherichia coli [Prieto 1987]

pH optimum:
- 10.2; Solanum lycopersicum, Zea mays [Kopecny 2013]
- 10.5; Arabidopsis thaliana [Zarei 2016]
- 5.4 (in the presence of sodium citrate buffer); Escherichia coli [Prieto 1987, Prieto-Santos 1986]
- 7.3-8.4; Rattus norvegicus [Testore 1995]
- 8; Rattus norvegicus, Arthrobacter sp. [Tago 1982, Tanaka Dagger 2002]
- 8 (3-aminopropanal); Pseudomonas sp. [Callewaert 1974]
- 8 (assay at); Daucus carota, Lycium ruthenicum [Hou 2022, Liu 2018]
- 8 (optimum toward 4-aminobutyraldehyde); Pseudomonas putida [Yorifuji 1986]
- 8.2; Pseudomonas fluorescens [Jakoby 1962, Jakoby 1959]
- 8.5-9; Pseudomonas putida [Vanderbilt 1975]
- 8.5-9.5 (optimum toward 4-guanidinobutyraldehyde and 5-aminovaleraldehyde); Pseudomonas putida [Yorifuji 1986]
- 8.6; Avena sativa [Livingstone 2002]
- 9 (assay at); Pisum sativum [Froemmel 2015]
- 9-10 (4-aminobutanal); Pseudomonas sp. [Callewaert 1974]
- 9-9.5; Rattus norvegicus [Testore 1999]
- 9.4-9.8; Zea mays, Solanum lycopersicum [Kopecny 2013]
- 9.5; Arabidopsis thaliana [Zarei 2016]
- 9.5 (assay at); Escherichia coli [Jorge 2016]
- 9.8; Malus domestica [Zarei 2015]

pH range:
- 4-7 (at pH 4.0 and pH 7.0: about 60% of activity maximum); Escherichia coli [Prieto 1987]
- 6.5-11 (the enzyme retains approximately 20% of its maximal substrate-limited, 3-aminopropanal-dependent activity at pH 7.5 and is inactive at pH 6.5); Arabidopsis thaliana [Zarei 2016]
- 6.5-9 (4-aminobutyraldehyde, at pH 6.5: about 30% of activity maximum, at pH 9.0: about 70% of activity maximum); Pseudomonas putida [Yorifuji 1986]
- 6.9-8.5 (at pH 6.9: about 30% of activity maximum, at pH 8.5: about 65% of activity maximum); Rattus norvegicus [Tago 1982]
- 7-10; Pseudomonas putida [Vanderbilt 1975]
- 7-10 (4-guanidinobutyraldehyde, at pH 7.0: about 35% of activity maximum, at pH 10.0: about 50% of activity maximum); Pseudomonas putida [Yorifuji 1986]
- 7-8.3 (highly active between); Pseudomonas fluorescens [Jakoby 1962]
- 7.5-11 (activity range, profile overview); Malus domestica [Zarei 2015]
- 7.5-11.5 (activity range, profile overview); Malus domestica [Zarei 2015]

Temperature optimum:
- 22 °C (assay at room temperature); Arabidopsis thaliana [Zarei 2016]
- 30 °C (assay at); Pisum sativum, Daucus carota, Lycium ruthenicum [Froemmel 2015, Hou 2022, Liu 2018]
- 37 °C (assay at); Escherichia coli, Solanum lycopersicum, Zea mays [Jorge 2016, Kopecny 2013]
- 40 °C; Avena sativa [Livingstone 2002]
- 45; Glycine max [Yin 2013]
- 75 °C (increase in dehydrogenase capacity from 25°C to 75°C); Escherichia coli [Prieto 1987]

pI:
- 4.9; Avena sativa [Livingstone 2002]
- sequence calculation 5.16; Glycine max [Yin 2013]

pH stability:
- 7 (most stable at neutral pH); Pseudomonas putida [Yorifuji 1986]

Thermal stability:
- -15 °C (retains 70% of activity when stored for 2 weeks); Pseudomonas fluorescens [Jakoby 1962]
- -20 °C (stable over several months); Rattus norvegicus [Tago 1982]
- 2 °C (80% loss of activity after overnight storage); Pseudomonas fluorescens [Jakoby 1962, Jakoby 1959]
- 28 °C (temperature higher than 28°C promotes slow activation); Rattus norvegicus [Testore 1995]
- 30 °C (30 min, pH 5.0-8.0, stable); Pseudomonas putida [Yorifuji 1986]
- 30 °C (for 30 min, in 100 mM K-phosphate buffer, pH 7, allmost all activity retained); Pseudomonas putida [Yorifuji 1986]
- 30 °C (for 30 min, in 100 mM Na-acetate buffer, pH 5, allmost all activity retained); Pseudomonas putida [Yorifuji 1986]
- 30 °C (for 30 min, in 100 mM Na-bicine buffer, pH 8, allmost all activity retained); Pseudomonas putida [Yorifuji 1986]
- 35 °C (unstable above); Escherichia coli [Prieto 1987]
- 35 °C (up to 5 min, stable); Escherichia coli [Prieto 1987]
- 40 °C (64% loss of activity after 10 min); Arthrobacter sp. [Tanaka Dagger 2002]
- 50 °C (for 5 min, 63% activity recovered); Pseudomonas fluorescens [Jakoby 1959]
- 50 °C (for 5 min, NAD+ present during heating, 100% activity recovered); Pseudomonas fluorescens [Jakoby 1959]
- 50 °C (for 5 min, thermal denaturation of both 4-aminobutyraldehyde dehydrogenase and 4-guanidinobutyraldehyde dehydrogenase activities observed); Pseudomonas aeruginosa [Jann 1988]
- 60 °C (for 15 min, in 100 mM K-phosphate buffer, pH 7, 35% of activity lost); Pseudomonas putida [Yorifuji 1986]
- 60 °C (for 5 min, 33% activity recovered); Pseudomonas fluorescens [Jakoby 1959]
- 60 °C (for 5 min, NAD+ present during heating, 53% activity recovered); Pseudomonas fluorescens [Jakoby 1959]
- 60 °C (for 5 min, thermal denaturation of both 4-aminobutyraldehyde dehydrogenase and 4-guanidinobutyraldehyde dehydrogenase activities observed); Pseudomonas aeruginosa [Jann 1988]
- 60 °C (pH 7.0, 15 min, 35% loss of activity); Pseudomonas putida [Yorifuji 1986]
- 70 °C (for 5 min, 3% activity recovered); Pseudomonas fluorescens [Jakoby 1959]
- 70 °C (for 5 min, NAD+ present during heating, 16% activity recovered); Pseudomonas fluorescens [Jakoby 1959]

Stability:
- 2-mercaptoethanol and NAD+, no stabilization; Pseudomonas putida [Yorifuji 1986]
- 2-mercaptoethanol and NAD+, stabilization; Pseudomonas fluorescens [Jakoby 1959]
- NAD+ and sulfhydryl compounds are necessary for stabilization; Pseudomonas fluorescens [Jakoby 1962]

Storage:
- -20°C, 25% glycerol, retaines almost full activity, one year; Pseudomonas putida [Shimizu 1988]
- -20°C, several months; Rattus norvegicus [Tago 1982]
- 2°C, overnight, purified enzyme, 20% loss of activity; Pseudomonas fluorescens [Jakoby 1962]
- 4°C, 250 mM phosphate, pH 6.8, in the presence of 4 mM dithiothreitol, activity decreases by 20-30% after 7 days, freezing resultes in complete inactivation; Rattus norvegicus [Testore 1995, Testore 1999]

Organic solvents:
- Glycerol (stable in 30% with 5 mM mercaptoethanol + 5 mM EDTA); Pseudomonas sp. [Callewaert 1974]

Crystal structure:
- isozyme AMADH1 in complex with NAD+, hanging drop vapor diffusion method, using 0.1 M HEPES (pH 7.5), 13% (w/v) PEG 6000 and 5% (v/v) 2-methyl-2,4-pentanediol, at 20°C; Pisum sativum [Tylichova 2010]
- isozyme AMADH2 in complex with NAD+, hanging drop vapor diffusion method, using 0.1 M HEPES (pH 7.5), 18% (w/v) PEG 4000, 10% (v/v) isopropanol and 0.5% (w/v) n-octyl beta-D-glucopyranoside, at 20°C; Pisum sativum [Tylichova 2010]
- wild-type SlAMADH1 with 5 mM NAD+is crystallized over a reservoir containing 23% PEG 1000, 0.1 M HEPES, pH 7.5, mutant E260A of SlAMADH1 with 5 mM NAD+ is crystallized over a reservoir containing 15% PEG 1500, 0.1 M imidazole, pH 7.0, and 10% glycerol, sitting drop vapor diffusion method, cryoprotectant solution consits of mother liquor supplemented with 25% PEG 400 for SlAMADH1 or 20% glycerol for the E260A mutant, X-ray diffraction structure determination and analysis at 1.90 A resolution, molecular replacement method using the dimer structure of PsAMADH2, PDB ID 3IWJ, as a search model; Solanum lycopersicum [Kopecny 2013]
- wild-type ZnAMADH1a with 5 mM NAD+ is crystallized over a reservoir containing 16% PEG 4000, 0.1 M HEPES, pH 7.5, and 10% isopropyl alcohol, sitting drop vapor diffusion method, cryoprotection by 20% glycerol in mother liquor, X-ray diffraction structure determination and analysis at 1.95 A resolution, molecular replacement method using the dimer structure of PsAMADH2, PDB ID 3IWJ, as a search model; Zea mays [Kopecny 2013]

Cloning:
- DNA and amino acid sequence determination and analysis, sequence comparisons; Glycine max [Yin 2013]
- gene AMADH1, sequence comparisons and phylogenetic analysis, recombinant expression of GFP-tagged isozyme PsAMADH1 in Arabidopsis thaliana Col-0 protoplasts; Malus domestica [Zarei 2015]
- gene AMADH1, sequence comparisons, recombinant expression of His-tagged enzyme in Escherichia coli strain BL21(DE3), quantitative real-time PCR enzyme expression analysis; Lycium ruthenicum [Liu 2018]
- gene AMADH2, recombinant expression of His-tagged enzyme in Escherichia coli strain BL21(DE3), quantitative real-time PCR enzyme expression analysis; Lycium ruthenicum [Liu 2018]
- gene AMADH2, sequence comparisons and phylogenetic analysis, recombinant expression of GFP-tagged isozyme PsAMADH2 in Arabidopsis thaliana Col-0 protoplasts; Malus domestica [Zarei 2015]
- gene ataldh10A8, recombinant expression of GFP-tagged enzyme in Arabidopsis thaliana protoplast, recombinant expression of His-tagged enzyme in in Escherichia coli; Arabidopsis thaliana [Zarei 2016]
- gene ataldh10A9, recombinant expression of GFP-tagged enzyme in Arabidopsis thaliana protoplast, recombinant expression of His-tagged enzyme in in Escherichia coli; Arabidopsis thaliana [Zarei 2016]
- gene gadbh, quantitative RT-PCR enzyme expression analysis; Synechocystis sp. PCC 6803 [BRENDA reference 763594]
- gene patD, recombinant expression in Corynebacterium glutamicum strain ATCC 13032 with deleted gabTDP operon and cgmA gene; Escherichia coli [Jorge 2016]
- isozyme SlAMADH1, DNA and amino acid sequence determination and analysis, sequence comparisons and phylogenetic analysis; Solanum lycopersicum [Kopecny 2013]
- isozyme SlAMADH2, DNA and amino acid sequence determination and analysis, sequence comparisons and phylogenetic analysis; Solanum lycopersicum [Kopecny 2013]
- isozyme ZmAMADH1a, DNA and amino acid sequence determination and analysis, sequence comparisons and phylogenetic analysis; Zea mays [Kopecny 2013]
- isozyme ZmAMADH1b, DNA and amino acid sequence determination and analysis, sequence comparisons and phylogenetic analysis; Zea mays [Kopecny 2013]
- isozyme ZmAMADH2, DNA and amino acid sequence determination and analysis, sequence comparisons and phylogenetic analysis; Zea mays [Kopecny 2013]
- quantitative RT-PCR AMADH enzyme expression analysis; Daucus carota [Hou 2022]

References:
[Jann 1988] Jann, A.; Matsumoto, H.; Haas, D. The fourth arginine catabolic pathway of Pseudomonas aeruginosa [published erratum appears in J Gen Microbiol 1988 Sep;134(Pt 9):2633] (1988), J. Gen. Microbiol., 134, 1043-1053.
[Friedrich 1979] Friedrich, B.; Magasanik, B. Enzymes of agmatine degradation and the control of their synthesis in Klebsiella aerogenes (1979), J. Bacteriol., 137, 1127-1133.
[Jakoby 1962] Jakoby, W.B. Enzymes of gamma-aminobutyrate metabolism (bacterial) (1962), Methods Enzymol., 5, 765-778.
[Prieto 1987] Prieto, M.I.; Martin, J.; Balana-Fouce, R.; Garrido-Pertierra, A. Properties of gamma-aminobutyraldehyde dehydrogenase from Escherichia coli (1987), Biochimie, 69, 1161-1168.
[Tago 1982] Tago, K.; Kurioka, S.; Matsuda, M. 4-Aminobutyraldehyde dehydrogenase activity in rat brain (1982), J. Neurochem., 39, 803-809.
[Callewaert 1974] Callewaert, D.M.; Rosemblatt, M.S.; Tchen, T.T. Purification and properties of 4-aminobutanal dehydrogenase from a Pseudomonas species (1974), J. Biol. Chem., 249, 1737-1741.
[Jakoby 1959] Jakoby, W.B.; Fredericks, J. Pyrrolidine and putrescine metabolism: gamma-aminobutyraldehyde dehydrogenase (1959), J. Biol. Chem., 234, 2145-2150.
[Yorifuji 1986] Yorifuji, T.; Koike, K.; Sakurai, T.; Yokoyama, K. 4-Aminobutyraldehyde and 4-guanidinobutyraldehyde dehydrogenase for arginine degradation in Pseudomonas putida (1986), Agric. Biol. Chem., 50, 2009-2016.
[Prieto-Santos 1986] Prieto-Santos, M.I.; Martin-Checa, J.; Balane-Fouce, R.; Garrido-Pertierra, A. A pathway for putrescine catabolism in Escherichia coli (1986), Biochim. Biophys. Acta, 880, 242-244.
[Vanderbilt 1975] Vanderbilt, A.S.; Gaby, N.S.; Rodwell, V.W. Intermediates and enzymes between alpha-ketoarginine and gamma-guanidinobutyrate in the L-arginine catabolic pathway of Pseudomonas putida (1975), J. Biol. Chem., 250, 5322-5329.
[Shimizu 1988] Shimizu, E.; Tabata, Y.; Hayakawa, R.; Yorifuji, T. Specific measurement of putrescine with putrescine oxidase and aminobutyraldehyde dehydrogenase (1988), Agric. Biol. Chem., 52, 2865-2871.
[Kurys 1993] Kurys, G.; Shah, P.C.; Kikonyogo, A.; Reed, D.; Ambroziak, W.; Pietruzko, R. Human aldehyde dehydrogenase, cDNA cloning and primary structure of the enzyme that catalyzes dehydrogenation of 4-aminobutyraldehyde (1993), Eur. J. Biochem., 218, 311-320.
[Kang 1994] Kang, H.; Cho, Y.D. The kinetic mechanism and chemical modification of gamma-aminobutyraldehyde dehydrogenase from soybean (glycine max) axes (1994), Korean Biochem. J., 27, 526-533.
[Lee 1995] Lee, J.E.; Cho, Y.D. Immunocytochemical and ultrastructural study of localization of the gamma-aminobutyraldehyde dehydrogenase in the bovine brain (1995), Mol. Cells, 5, 167-170.
[Testore 1995] Testore, G.; Colombatto, S.; Silvagno, F.; Bedino, S. Purification and kinetic characterization of gamma-aminobutyraldehyde dehydrogenase from rat liver (1995), Int. J. Biochem. Cell Biol., 27, 1201-1210.
[Testore 1999] Testore, G.; Cravanzola, C.; Bedino, S. Aldehyde dehydrogenase from rat intestinal mucosa: purification and characterization of an isozyme with high affinity for gamma-aminobutyraldehyde (1999), Int. J. Biochem. Cell Biol., 31, 777-786.
[Tanaka Dagger 2002] Tanaka Dagger, K.; Nakai, R.; Sen, K.; Shimizu, E.; Karasawa, D.; Yorifuji, T. Purification and characterization of aminobutyraldehyde dehydrogenase from Arthrobacter Sp. TMP-1 (2002), J. Biochem. Mol. Biol. Biophys., 6, 171-175.
[Livingstone 2002] Livingstone, J.R.; Yoshida, I.; Tarui, Y.; Hirooka, K.; Yamamoto, Y.; Tsutui, N.; Hirasawa, E. Purification and properties of aminoaldehyde dehydrogenase from Avena sativa (2002), J. Plant Res., 115, 393-400.
[Samsonova 2005] Samsonova, N.N.; Smirnov, S.V.; Novikova, A.E.; Ptitsyn, L.R. Identification of Escherichia coli K12 YdcW protein as a gamma-aminobutyraldehyde dehydrogenase (2005), FEBS Lett., 579, 4107-4112.
[Petrivalsky 2007] Petrivalsky, M.; Brauner, F.; Luhova, L.; Gagneul, D.; Sebela, M. Aminoaldehyde dehydrogenase activity during wound healing of mechanically injured pea seedlings (2007), J. Plant Physiol., 164, 1410-1418.
[Tylichova 2010] Tylichova, M.; Kopecny, D.; Morera, S.; Briozzo, P.; Lenobel, R.; Snegaroff, J.; Sebela, M. Structural and functional characterization of plant aminoaldehyde dehydrogenase from Pisum sativum with a broad specificity for natural and synthetic aminoaldehydes (2010), J. Mol. Biol., 396, 870-882.
[Shelp 2012] Shelp, B.J.; Bozzo, G.G.; Trobacher, C.P.; Zarei, A.; Deyman, K.L.; Brikis, C.J. Hypothesis/review: contribution of putrescine to 4-aminobutyrate (GABA) production in response to abiotic stress (2012), Plant Sci., 193-194, 130-135.
[Froemmel 2015] Froemmel, J.; Sebela, M.; Demo, G.; Lenobel, R.; Pospisil, T.; Soural, M.; Kopecny, D. N-acyl-omega-aminoaldehydes are efficient substrates of plant aminoaldehyde dehydrogenases (2015), Amino Acids, 47, 175-187 .
[Jorge 2016] Jorge, J.M.; Leggewie, C.; Wendisch, V.F. A new metabolic route for the production of gamma-aminobutyric acid by Corynebacterium glutamicum from glucose (2016), Amino Acids, 48, 2519-2531 .
[Yin 2013] Yin, Y.; Yang, R.; Wu, J.; Gu, Z. Partial purification, characterization and cDNA cloning of aminoaldehyde dehydrogenase in germinated soybean (Glycine max L.) (2013), Eur. Food Res. Technol., 237, 731-738 .
[Zarei 2015] Zarei, A.; Trobacher, C.P.; Shelp, B.J. NAD+-aminoaldehyde dehydrogenase candidates for 4-aminobutyrate (GABA) and beta-alanine production during terminal oxidation of polyamines in apple fruit (2015), FEBS Lett., 589, 2695-2700 .
[Kopecny 2013] Kopecny, D.; Koncitikova, R.; Tylichova, M.; Vigouroux, A.; Moskalikova, H.; Soural, M.; Sebela, M.; Morera, S. Plant ALDH10 family identifying critical residues for substrate specificity and trapping a thiohemiacetal intermediate (2013), J. Biol. Chem., 288, 9491-9507 .
[Zarei 2016] Zarei, A.; Trobacher, C.P.; Shelp, B.J. Arabidopsis aldehyde dehydrogenase 10 family members confer salt tolerance through putrescine-derived 4-aminobutyrate (GABA) production (2016), Sci. Rep., 6, 35115 .
[Hou 2022] Hou, Y.; Ren, H.; Wang, K.; Cao, S.; Zheng, Y.; Wei, Y.; Shao, X.; Wang, H.; Xu, F. Influence of fresh-cut process on gamma-aminobutyric acid (GABA) metabolism and sensory properties in carrot (2022), J. Food Sci. Technol., 59, 552-561 .
[Liu 2018] Liu, Y.; Song, Y.; Zeng, S.; Patra, B.; Yuan, L.; Wang, Y. Isolation and characterization of a salt stress-responsive betaine aldehyde dehydrogenase in Lycium ruthenicum Murr (2018), Physiol. Plant., 163, 73-87 .
[BRENDA reference 763594] BRENDA reference 763594